Reaction catalysed:
- 2 (2R)-3-phosphoglycerate + 2 H(+) = D-ribulose 1,5-bisphosphate + CO2 + H2O
Rhea reactions: 2 (2R)-3-phosphoglycerate + 2 H(+) = D-ribulose 1,5-bisphosphate + CO2 + H2O (RHEA:23124)
Cofactors recorded on its proteins: Mg(2+) (673)

- Ligustrum vulgare (Common privet) (Ligustrum insulare): rbcL (Q05991)
- Lingulaulax polyedra (Dinoflagellate) (Lingulodinium polyedra): rbcL (Q42813)
- Liquidambar styraciflua (Sweetgum tree) (Liquidambar macrophylla): rbcL (Q01873)
- Liriodendron tulipifera (Tuliptree) (Tulip poplar): rbcL (P30827)
- Liriope muscari (Big blue lilyturf) (Liriope platyphylla): rbcL (P93913)
- Lobelia sp: rbcL (P28429)
- Lobularia maritima (Sweet alyssum) (Alyssum maritimum): rbcL (A4QLK2)
- Lolium perenne (Perennial ryegrass): rbcL (A8Y9H8)
- Lotus japonicus (Lotus corniculatus var. japonicus): rbcL (Q9BBU1)
- Lupinus albescens (Lupine): rbcL (P69574)
- Lupinus albifrons (Silver lupine): rbcL (P69573)
- Lupinus albus (White lupine) (Lupinus termis): rbcL (P92397)
- Lupinus angustifolius (Narrow-leaved blue lupine): rbcL (P69575)
- Lupinus arboreus (Tree lupine): rbcL (P69576)
- Lupinus arcticus (Arctic lupine): rbcL (P69577)
- Lupinus atlanticus (Lupine): rbcL (P69572)
- Lupinus aureonitens (Lupine): rbcL (P69578)
- Lupinus cosentinii (West Australian blue lupine) (Sandplain lupine): rbcL (P69579)
- Lupinus digitatus (Lupine): rbcL (P69580)
- Lupinus hispanicus (Spanish lupine): rbcL (P69581)
- Lupinus latifolius (Broad-leaved lupine): rbcL (P69582)
- Lupinus luteus (European yellow lupine): rbcL (P69583)
- Lupinus micranthus (Small-flowered lupine): rbcL (P69584)
- Lupinus microcarpus (Chick lupine): rbcL (P92406)
- Lupinus microcarpus var. densiflorus (Whitewhorl lupine) (Lupinus densiflorus): rbcL (P92401)
- Lupinus mutabilis (Pearl lupine) (Lupinus cruckshanksii): rbcL (P69585)
- Lupinus nanus (Sky lupine): rbcL (P92407)
- Lupinus nootkatensis (Nootka lupine): rbcL (P69586)
- Lupinus paraguariensis (Lupine): rbcL (P69587)
- Lupinus perennis (Sundial lupine): rbcL (P69588)
- Lupinus pilosus (Mountain blue lupine) (Lupinus hirsutus): rbcL (P69589)
- Lupinus polyphyllus (Large-leaved lupine): rbcL (P69590)
- Lupinus princei (Lupine): rbcL (P69591)
- Magnolia acuminata (Cucumber tree) (Magnolia virginiana var. acuminata): rbcL (P30732)
- Magnolia latahensis (Apocynophyllum latahense): rbcL (P30828)
- Magnolia liliiflora (Mulan magnolia) (Yulania liliiflora): rbcL (P31193)
- Magnolia macrophylla (Bigleaf magnolia): rbcL (P30829)
- Magnolia tripetala (Umbrella-tree) (Magnolia virginiana var. tripetala): rbcL (P61293)
- Malus domestica (Apple) (Pyrus malus): rbcL (P31194)
- Manihot esculenta (Cassava) (Jatropha manihot): rbcL (B1NWF8)
- Manilkara zapota (Sapodilla plum) (Achras zapota): rbcL (P28430)
- Marchantia polymorpha (Common liverwort) (Marchantia aquatica): rbcL (P06292)
- Matteuccia struthiopteris (European ostrich fern) (Osmunda struthiopteris): rbcL (P48707)
- Medicago sativa (Alfalfa): rbcL (P04991)
- Mercurialis annua (Annual mercury): rbcL (P31195)
- Mesostigma viride (Green alga): rbcL (Q9MUT6)
- Methanocaldococcus jannaschii (strain ATCC 43067 / DSM 2661 / JAL-1 / JCM 10045 / NBRC 100440) (Methanococcus jannaschii): rbcL (Q58632)
- Methanosarcina acetivorans (strain ATCC 35395 / DSM 2834 / JCM 12185 / C2A): rbcL (Q8THG2)
- Methanosarcina barkeri (strain Fusaro / DSM 804): rbcL (Q46E16)
- Methanosarcina mazei (strain ATCC BAA-159 / DSM 3647 / Goe1 / Go1 / JCM 11833 / OCM 88) (Methanosarcina frisia): rbcL (Q8PXG9)
- Methylacidiphilum infernorum (isolate V4) (Methylokorus infernorum (strain V4)): cbbL (B3DVG5)
- Methylibium petroleiphilum (strain ATCC BAA-1232 / LMG 22953 / PM1): cbbL1 (A2SFV1), cbbL2 (A2SJJ7)
- Methylococcus capsulatus (strain ATCC 33009 / NCIMB 11132 / Bath): cbbL (Q603Q7)
- Micranthes integrifolia (Wholeleaf saxifrage) (Saxifraga integrifolia): rbcL (P28452)
- Microcystis aeruginosa (strain NIES-843 / IAM M-2473): cbbL (B0JVL8)
- Mirabilis jalapa (Garden four-o'clock): rbcL (P25831)
- Mitragyna rubrostipulata (Fleroya rubrostipulata): rbcL (Q33528)
- Mollugo verticillata (Green carpetweed): rbcL (P25832)
- Monarda didyma (Scarlet bee-balm) (Oswego tea): rbcL (Q33619)
- Morella cerifera (Wax myrtle) (Myrica cerifera): rbcL (P28432)
- Moringa oleifera (Horseradish tree) (Moringa pterygosperma): rbcL (P48708)
- Morus alba (White mulberry): rbcL (P28431)
- Morus indica (Mulberry): rbcL (Q09X09)
- Morus rubra (Red mulberry): rbcL (Q32625)
- Myriopteris lanosa (Hairy lip-fern) (Cheilanthes lanosa): rbcL (Q32016)
- Nandina domestica (Heavenly bamboo): rbcL (O20241)
- Nasturtium officinale (Watercress) (Rorippa nasturtium-aquaticum): rbcL (A4QLU1)
- Nelsonia canescens (Blue pussyleaf) (Justicia canescens): rbcL (P28433)
- Nelumbo lutea (American lotus) (Nelumbo nucifera subsp. lutea): rbcL (Q05800)
- Nemopanthus mucronatus (Catberry): rbcL (P31196)
- Nepenthes alata (Winged pitcher plant) (Nepenthes copelandii): rbcL (P28434)
- Nephroselmis olivacea (Green alga): rbcL-A (Q9T4F2)
- Neurachne munroi: rbcL (P19163)
- Neurachne tenuifolia: rbcL (P19164)
- Nicandra physalodes (Apple-of-Peru) (Atropa physalodes): rbcL (Q32686)
- Nicotiana acuminata (Manyflower tobacco) (Petunia acuminata): rbcL (P11421)
- Nicotiana debneyi (Debney's tobacco): rbcL (P48709)
- Nicotiana otophora (Tobacco): rbcL (P11422)
- Nicotiana sylvestris (Wood tobacco) (South American tobacco): rbcL (Q3C1J4)
- Nicotiana tabacum (Common tobacco): rbcL (P00876)
- Nicotiana tomentosiformis (Tobacco): rbcL (Q33C26)
- Nitrobacter hamburgensis (strain DSM 10229 / NCIMB 13809 / X14): cbbL1 (Q1QH22), cbbL2 (Q1QGD4), cbbL3 (Q1QFS0)
- Nitrobacter vulgaris: cbbL (Q59613)
- Nitrobacter winogradskyi (Nitrobacter agilis): cbbL (Q9XD77)
- Nitrobacter winogradskyi (strain ATCC 25391 / DSM 10237 / CIP 104748 / NCIMB 11846 / Nb-255): cbbL1 (Q3SR45), cbbL2 (Q3SNG2)
- Nitrosococcus oceani (strain ATCC 19707 / BCRC 17464 / JCM 30415 / NCIMB 11848 / C-107): cbbL (Q3JE87)
- Nitrosomonas europaea (strain ATCC 19718 / CIP 103999 / KCTC 2705 / NBRC 14298): cbbL (Q82TG6)
- Nitrosomonas eutropha (strain DSM 101675 / C91 / Nm57): cbbL (Q0AHW1)
- Nitrosomonas sp. (strain ENI-11): cbbL (Q8VW94)
- Nitrosospira multiformis (strain ATCC 25196 / NCIMB 11849 / C 71): cbbL (Q2YB78)
- Nitrosospira sp. (strain 40KI): cbbL (Q93A90)
- Nitrosospira sp. (strain TCH716): cbbL (Q8VQ84)
- Nolana spathulata (Chilean bell flower) (Nolana humifusa subsp. spathulata): rbcL (Q32699)
- Nostoc punctiforme (strain ATCC 29133 / PCC 73102): cbbL (B2J8T2)
- Nostoc sp. (strain PCC 7120 / SAG 25.82 / UTEX 2576): cbbL (P00879)
- Notothixos subaureus (Golden mistletoe): rbcL (Q32701)
- Nuphar variegata (Yellow pond lily) (Nuphar lutea subsp. variegata): rbcL (Q05801)
- Nymphaea alba (White water-lily) (Castalia alba): rbcL (Q6EW71)
- Nymphaea odorata (White water lily): rbcL (Q05802)
- Nypa fruticans (Nypa palm): rbcL (P28261)
- Nyssa ogeche (Ogeechee tupelo): rbcL (P28435)
- Oedogonium cardiacum (Filamentous green alga): rbcL (B2X1Y2)
- Oenothera argillicola (Appalachian evening primrose): rbcL (B0Z4K9)
- Oenothera biennis (German evening primrose) (Onagra biennis): rbcL (B0Z4U3)
- Oenothera elata subsp. hookeri (Hooker's evening primrose) (Oenothera hookeri): rbcL (Q9MTP9)
- Oenothera glazioviana (Large-flowered evening primrose) (Oenothera erythrosepala): rbcL (B0Z527)
- Oenothera parviflora (Small-flowered evening primrose) (Oenothera cruciata): rbcL (B0Z5B1)
- Olimarabidopsis pumila (Dwarf rocket) (Arabidopsis griffithiana): rbcL (A4QJU1)
- Olisthodiscus luteus (Marine phytoflagellate): rbcL (P14959)
- Oltmannsiellopsis viridis (Marine flagellate) (Oltmannsiella viridis): rbcL (Q20EX7)
- Onoclea sensibilis (Sensitive fern): rbcL (P48710)
- Onychium japonicum (Japanese claw fern) (Carrot fern): rbcL (Q36610)
- Oryza nivara (Indian wild rice) (Oryza sativa f. spontanea): rbcL (Q6ENG6)
- Oryza sativa (Rice): rbcL (P0C510)
- Oryza sativa subsp. indica (Rice): rbcL (P0C511)
- Oryza sativa subsp. japonica (Rice): rbcL (P0C512)
- Osmundastrum cinnamomeum (Cinnamon fern) (Osmunda cinnamomea): rbcL (P33536)
- Ostreococcus tauri (Marine green alga): rbcL (Q0P3J3)
- Ostrya virginiana (American hophornbeam) (Carpinus virginiana): rbcL (Q06025)
- Oxalis dillenii (Gray-green wood sorrel): rbcL (P28436)
- Pachira aquatica (Guiana chestnut): rbcL (Q9XQJ6)
- Panax ginseng (Korean ginseng): rbcL (Q68RZ8)
- Pandorea jasminoides (Bower vine): rbcL (O98668)
- Paraburkholderia phymatum (strain DSM 17167 / CIP 108236 / LMG 21445 / STM815) (Burkholderia phymatum): cbbL (B2JX50)
- Paraburkholderia xenovorans (strain LB400): cbbL (Q13QV1)
- Paracoccus denitrificans (strain Pd 1222): cbbL (A1B2Q2)
- Paramagnetospirillum magneticum (strain ATCC 700264 / AMB-1) (Magnetospirillum magneticum): cbbM (Q2W3S5)
- Paramagnetospirillum magnetotacticum (Aquaspirillum magnetotacticum): cbbM (Q8RTI2)
- Parasynechococcus marenigrum (strain WH8102): cbbL (Q7U5I8)
- Parnassia fimbriata (Fringed grass-of-Parnassus): rbcL (P28437)
- Passiflora quadrangularis (Grenadine) (Giant granadilla): rbcL (P28438)
- Paulinella chromatophora (Freshwater filose amoeba): rbcL (A5CKB9)
- Pelargonium grandiflorum (Geranium) (Geranium grandiflorum): rbcL (P28417)
- Pelargonium hortorum (Common geranium) (Pelargonium inquinans x Pelargonium zonale): rbcL-A (P28439)
- Pellaea andromedifolia (Coffee fern) (Pteris andromedifolia): rbcL (Q32770)
- Pellaea rotundifolia (Button fern) (Pteris rotundifolia): rbcL (Q32890)
- Persea americana (Avocado): rbcL (P30830)
- Persicaria senticosa (Knotweed) (Polygonum senticosum): rbcL (O04435)
- Petunia hybrida (Petunia): rbcL (P04992)
- Phaeodactylum tricornutum (strain CCAP 1055/1): rbcL (Q9TK52)
- Phalaenopsis aphrodite subsp. formosana (Moth orchid): rbcL (Q3BAN4)
- Phaseolus vulgaris (Kidney bean) (French bean): rbcL (A4GG89)
- Phelline comosa: rbcL (P31197)
- Phoenix reclinata (Senegal date palm) (Phoenix senegalensis): rbcL (P28262)
- Phuopsis stylosa (Caucasian crosswort) (Crucianella stylosa): rbcL (Q32908)
- Physcomitrium patens (Spreading-leaved earth moss) (Physcomitrella patens): rbcL (P34915)
- Phytolacca americana (American pokeweed) (Phytolacca decandra): rbcL (P25833)
- Picea abies (Norway spruce) (Picea excelsa): rbcL (P48711)
- Picea pungens (Colorado spruce) (Picea parryana): rbcL (P24674)
- Picea sitchensis (Sitka spruce) (Pinus sitchensis): rbcL (P26961)
- Picosynechococcus sp. (strain ATCC 27264 / PCC 7002 / PR-6) (Agmenellum quadruplicatum): cbbL (Q44176)
- Pinguicula caerulea (Blueflower butterwort): rbcL (P28440)
- Pinus balfouriana (Foxtail pine): rbcL (P26962)
- Pinus edulis (Pinyon pine) (Pinus cembroides var. edulis): rbcL (P24675)
- Pinus koraiensis (Korean pine): rbcL (Q7GUD0)
- Pinus krempfii (Krempf's pine): rbcL (P26963)
- Pinus longaeva (Great Basin bristlecone pine) (Pinus aristata var. longaeva): rbcL (P24677)
- Pinus pinaster (Maritime pine): rbcL (P81080)
- Pinus pinea (Italian stone pine): rbcL (P24678)
- Pinus radiata (Monterey pine) (Pinus insignis): rbcL (P24679)
- Pinus thunbergii (Japanese black pine) (Pinus thunbergiana): rbcL (P41621)
- Pinus virginiana (Virginia pine): rbcL (Q8WKC9)
- Pinus wallichiana (Himalayan white pine) (Pinus griffithii): rbcL (P24676)
- Piper cenocladum (Ant piper): rbcL (Q06GQ2)
- Pisum sativum (Garden pea) (Lathyrus oleraceus): rbcL (P04717)
- Platanus occidentalis (Sycamore) (American plane tree): rbcL (P28441)
- Platytheca verticillata: rbcL (P28442)
- Pleurastrum terricola (Filamentous green alga) (Leptosira terrestris): rbcL (A6YG96)
- Plumbago auriculata (Cape leadwort): rbcL (Q43036)
- Polaromonas naphthalenivorans (strain CJ2): cbbM (A1VNQ9)
- Polemonium reptans (Greek valerian) (Jacob's ladder): rbcL (Q05992)
- Poliothyrsis sinensis (Chinese pearlbloom tree): rbcL (Q9GHP8)
- Polystichum munitum (Western sword-fern) (Aspidium munitum): rbcL (P48712)
- Populus alba (White poplar): rbcL (Q14FE9)
- Populus tremuloides (Quaking aspen): rbcL (P48713)
- Populus trichocarpa (Western balsam poplar) (Populus balsamifera subsp. trichocarpa): rbcL (A4GYR8)
- Porphyra purpurea (Red seaweed) (Ulva purpurea): rbcL (P51226)
- Porphyra umbilicalis (Purple laver) (Red alga): rbcL (Q760R7)
- Porphyridium aerugineum (Red microalga): rbcL (Q09119)
- Proboscidea louisianica (Louisiana Devil's-claw) (Martynia louisianica): rbcL (P28444)
- Prochlorococcus marinus (strain AS9601): cbbL (A2BQ31)
- Prochlorococcus marinus (strain MIT 9211): cbbL (A9BEH3)
- Prochlorococcus marinus (strain MIT 9215): cbbL (A8G3R5)
- Prochlorococcus marinus (strain MIT 9301): cbbL (A3PBS4)
- Prochlorococcus marinus (strain MIT 9303): cbbL (A2C7U9)
- Prochlorococcus marinus (strain MIT 9312): cbbL (Q31BY4)
- Prochlorococcus marinus (strain MIT 9313): cbbL (Q7V6F8)
- Prochlorococcus marinus (strain MIT 9515): cbbL (A2BVL2)
- Prochlorococcus marinus (strain NATL1A): cbbL (A2C106)
- Prochlorococcus marinus (strain NATL2A): cbbL (Q46GN1)
- Prochlorococcus marinus (strain SARG / CCMP1375 / SS120): cbbL (Q7VD33)
- Prochlorococcus marinus subsp. pastoris (strain CCMP1986 / NIES-2087 / MED4): cbbL (Q7V2D0)
- Prochlorothrix hollandica: cbbL (P27568)
- Prorocentrum minimum (Dinoflagellate) (Exuviaella minima): rbcL (Q6Y9H0)
- Prunus domestica (Garden plum): rbcL (P28445)
- Pseudolarix amabilis (Golden larch) (Pseudolarix kaempferi): rbcL (P24681)
- Pseudonocardia dioxanivorans (strain ATCC 55486 / DSM 44775 / JCM 13855 / CB1190): cbbL (F4CQ77)
- Pseudotsuga menziesii (Douglas-fir) (Abies menziesii): rbcL (P69571)
- Psilotum nudum (Whisk fern) (Lycopodium nudum): rbcL (P48714)
- Pteris vittata (Chinese ladder brake): rbcL (Q33015)
- Ptychomitrium gardneri (Gardner's ptychomitrium moss): rbcL (O98360)
- Pylaiella littoralis (Seaweed) (Conferva littoralis): rbcL (P23651)
- Pyrococcus abyssi (strain GE5 / Orsay): rbcL (Q9UZD7)
- Pyrococcus furiosus (strain ATCC 43587 / DSM 3638 / JCM 8422 / Vc1): rbcL (Q8U1P9)
- Pyrococcus horikoshii (strain ATCC 700860 / DSM 12428 / JCM 9974 / NBRC 100139 / OT-3): rbcL (O58677)
- Pyropia dentata (Red alga) (Neoporphyra dentata): rbcL (Q760S7)
- Pyropia haitanensis (Red seaweed) (Porphyra haitanensis): rbcL (Q760R5)
- Pyropia katadae (Red alga) (Porphyra katadae): rbcL (Q760R9)
- Pyropia suborbiculata (Red alga): rbcL (P50255)
- Pyropia yezoensis (Susabi-nori) (Porphyra yezoensis): rbcL (Q760T5)
- Quercus rubra (Northern red oak) (Quercus borealis): rbcL (Q01874)
- Rhamnus cathartica (Common buckthorn): rbcL (P31198)
- Rhizobium meliloti (strain 1021) (Ensifer meliloti) (Sinorhizobium meliloti): cbbL (P58348)
- Rhodobacter capsulatus (Rhodopseudomonas capsulata): cbbM (P50922)
- Rhodobacter capsulatus (strain ATCC BAA-309 / NBRC 16581 / SB1003): cbbL (O32740), cbbM (D5AUD5)
- Rhododendron hippophaeoides (Rhododendron): rbcL (P28447)
- Rhodomonas salina (Pyrenomonas salina): rbcL (A6MVT9)
- Rhodopseudomonas palustris (strain ATCC BAA-98 / CGA009): cbbL (Q6N9J0), cbbM (Q6N0W9)
- Rhodopseudomonas palustris (strain BisA53): cbbM (Q07N61), cbbL (Q07RX1)
- Rhodopseudomonas palustris (strain BisB18): cbbM (Q213J3), cbbL (Q219P7)
- Rhodopseudomonas palustris (strain BisB5): cbbL1 (Q37BZ5), cbbL2 (Q37G91), cbbM (Q37D32)
- Rhodopseudomonas palustris (strain HaA2): cbbM (Q2J1J9), cbbL (Q2IT03)
- Rhodopseudomonas palustris (strain TIE-1): cbbM (B3QB68), cbbL (B3Q7E1)
- Rhodospirillum rubrum: cbbM (P04718)
- Rhodospirillum rubrum (strain ATCC 11170 / ATH 1.1.1 / DSM 467 / LMG 4362 / NCIMB 8255 / S1): cbbM (Q2RRP5)
- Ribes americanum (American black currant): rbcL (P31199)
- Rivina humilis (Rougeplant) (Rivina laevis): rbcL (P25834)
- Roridula gorgonias (South African fly bush): rbcL (P28448)
- Rosa damascena (Damask rose) (Rosa gallica x Rosa moschata): rbcL (P31200)
- Rubia tinctorum (Madder): rbcL (Q33050)
- Ruttya fruticosa (African azalea): rbcL (P28449)
- Saccharum hybrid (Sugarcane): rbcL (Q6L391)
- Saccharum officinarum (Sugarcane): rbcL (Q6ENV5)
- Salacia pallescens: rbcL (P31202)
- Salvadora persica (Toothbrush tree): rbcL (P31201)
- Salvia divinorum (Maria pastora) (Diviner's sage): rbcL (P36485)
- Sanguinaria canadensis (Bloodroot): rbcL (P28450)
- Sarracenia flava (Yellow pitcher plant): rbcL (P28451)
- Saururus cernuus (Lizard's tail): rbcL (P36486)
- Schlumbergera truncata (Thanksgiving cactus) (Epiphyllum truncatum): rbcL (P25835)
- Scutellaria bolanderi (Sierra skullcap): rbcL (P28453)
- Securidaca diversifolia (Easter flower) (Polygala diversifolia): rbcL (P28454)
- Sedum rubrotinctum (Jelly bean plant) (Stonecrop): rbcL (P28455)
- Senega cruciata (Cross-leaved milkwort) (Polygala cruciata): rbcL (P28443)
- Senna didymobotrya (Popcorn cassia) (Cassia didymobotrya): rbcL (P93880)
- Serenoa repens (Saw palmetto) (Brahea serrulata): rbcL (P25836)
- Sesamum indicum (Oriental sesame) (Sesamum orientale): rbcL (P36487)
- Sesbania sesban (Egyptian riverhemp) (Aeschynomene sesban): rbcL (O62943)
- Setaria italica (Foxtail millet) (Panicum italicum): rbcL (P56647)
- Sherardia arvensis (Blue field-madder): rbcL (Q33062)
- Silene gallica (Common catchfly) (Small-flowered catchfly): rbcL (P25837)
- Sinapis alba (White mustard) (Brassica hirta): rbcL (P48715)
- Sinorhizobium medicae (strain WSM419) (Ensifer medicae): cbbL (P56889)
- Solandra grandiflora (Chalice vine) (Swartzia grandiflora): rbcL (Q33101)
- Solanum bulbocastanum (Ornamental nightshade): rbcL (Q2MIH9)
- Solanum lycopersicum (Tomato) (Lycopersicon esculentum): rbcL (P27065)
- Solanum tuberosum (Potato): rbcL (P25079)
- Solemya velum gill symbiont: cbbL (Q673V5)
- Sorghum bicolor (Sorghum) (Sorghum vulgare): rbcL (A1E9T2)
- Spigelia marilandica (Woodland pinkroot) (Lonicera marilandica): rbcL (P36488)
- Spinacia oleracea (Spinach): rbcL (P00875)
- Spirogyra maxima (Green alga): rbcL (P48716)
- Staurastrum punctulatum (Green alga) (Cosmoastrum punctulatum): rbcL (Q32RY7)
- Stegnosperma halimifolium: rbcL (P25838)
- Stellaria media (Common chickweed) (Alsine media): rbcL (P46820)
- Stigeoclonium helveticum (Green alga): rbcL (Q06SI3)
- Streptopus lanceolatus (Rose twisted stalk) (Streptopus roseus): rbcL (Q36800)
- Strychnos nux-vomica (Poison nut) (Strychnine tree): rbcL (P36489)
- Symbiodinium sp. (Dinoflagellate): rbcL (Q41406)
- Symphoricarpos albus (Common snowberry) (Vaccinium album): rbcL (Q05993)
- Synechococcus elongatus (strain ATCC 33912 / PCC 7942 / FACHB-805) (Anacystis nidulans R2): cbbL (Q31NB3)
- Synechococcus sp: cbbL (Q02518)
- Synechococcus sp. (strain ATCC 27144 / PCC 6301 / SAUG 1402/1) (Anacystis nidulans): cbbL (P00880)
- Synechococcus sp. (strain CC9311): cbbL (Q0I8Q2)
- Synechococcus sp. (strain CC9605): cbbL (Q3ALL1)
- Synechococcus sp. (strain CC9902): cbbL (Q3AWU1)
- Synechococcus sp. (strain JA-2-3B'a(2-13)) (Cyanobacteria bacterium Yellowstone B-Prime): cbbL (Q2JIP3)
- Synechococcus sp. (strain JA-3-3Ab) (Cyanobacteria bacterium Yellowstone A-Prime): cbbL (Q2JV67)
- Synechococcus sp. (strain RCC307): cbbL (A5GS63)
- Synechococcus sp. (strain WH7803): cbbL (P96486)
- Synechocystis sp. (strain ATCC 27184 / PCC 6803 / Kazusa): cbbL (P54205)
- Tabebuia heterophylla (White cedar) (Raputia heterophylla): rbcL (Q37282)
- Tamarindus indica (Tamarind): rbcL (P93869)
- Tasmannia insipida (Pepperbush) (Drimys insipida): rbcL (P28456)
- Taxodium distichum (Bald cypress) (Cupressus disticha): rbcL (Q9MVE5)
- Tecoma stans (Yellow bells) (Stenolobium stans): rbcL (O98671)
- Tetradesmus obliquus (Green alga) (Acutodesmus obliquus): rbcL (Q1KVV0)
- Thalassiosira nordenskioeldii (Marine diatom): rbcL (O98947)
- Thalassiosira pseudonana (Marine diatom) (Cyclotella nana): rbcL (A0T0N6)
- Thermococcus kodakarensis (strain ATCC BAA-918 / JCM 12380 / KOD1) (Pyrococcus kodakaraensis (strain KOD1)): rbcL (O93627)
- Thermococcus onnurineus (strain NA1): rbcL (B6YXA9)
- Thermosynechococcus vestitus (strain NIES-2133 / IAM M-273 / BP-1): cbbL (Q8DIS5)
- Thespesia populnea (Portia tree) (Hibiscus populneus): rbcL (P28457)
- Thioalkalivibrio sulfidiphilus (strain HL-EbGR7): cbbL (B8GQP8)
- Thiobacillus denitrificans (strain ATCC 25259 / T1): cbbL (Q56259), cbbM (Q60028)
- Thiomonas intermedia (strain K12) (Thiobacillus intermedius): cbbL (Q9ZHZ1), cbbM (O84917)
- Trianthema portulacastrum (Desert horse-purslane): rbcL (P25839)
- Trichodesmium erythraeum (strain IMS101): cbbL (Q10WH6)
- Trichormus variabilis (strain ATCC 29413 / PCC 7937) (Anabaena variabilis): cbbL (Q3M674)
- Trieres chinensis (Marine centric diatom) (Odontella sinensis): rbcL (P49520)
- Triticum aestivum (Wheat): rbcL (P11383)
- Trochodendron aralioides (Wheel tree): rbcL (P28458)
- Tropaeolum majus (Common nasturtium) (Indian cress): rbcL (P48717)
- Tsuga heterophylla (Western hemlock) (Abies heterophylla): rbcL (P26964)
- Tupiella akineta (Green alga) (Pseudendoclonium akinetum): rbcL (Q3ZJ74)
- Ulmus alata (Winged elm): rbcL (Q33245)
- Uncarina grandidieri (Mouse trap tree) (Harpagophytum grandidieri): rbcL (P28420)
- Vachellia farnesiana (Sweet acacia) (Acacia farnesiana): rbcL (P93998)
- Valantia muralis (Wall valantia): rbcL (Q33274)
- Vandenboschia striata (Fern) (Trichomanes striatum): rbcL (P43229)
- Variovorax paradoxus (strain S110): cbbL (C5CPR2)
- Verbena bonariensis (Argentinian vervain): rbcL (P36490)
- Viburnum acerifolium (Mapleleaf viburnum): rbcL (P28459)
- Vicia faba (Broad bean) (Faba vulgaris): rbcL (P05699)
- Victoria cruziana (Santa Cruz water lily): rbcL (Q05803)
- Vigna unguiculata (Cowpea): rbcL (O62964)
- Vigna unguiculata subsp. unguiculata (Cowpea) (Vigna sinensis): rbcL (P27067)
- Villarsia calthifolia (Marsh flower) (Ornduffia calthifolia): rbcL (Q05994)
- Viola sororia (Woolly blue violet): rbcL (Q05995)
- Viscum album (European mistletoe): rbcL (P48718)
- Vitis aestivalis (Grape): rbcL (P28460)
- Vitis sp. (Grape): rbcL (P85085)
- Vitis vinifera (Grape): rbcL (P56648)
- Watsonia angusta: rbcL (P93936)
- Weinmannia silvicola (Towai): rbcL (P31203)
- Welwitschia mirabilis (Tree tumbo) (Welwitschia bainesii): rbcL (P48719)
- Xanthobacter flavus: cbbL (P23011)
- Xanthobacter versatilis: cbbL (A7IGM0)
- Zamioculcas zamiifolia (Aroid palm) (Caladium zamiifolium): rbcL (O98681)
- Zea mays (Maize): rbcL (P00874)
- Zygnema circumcarinatum (Green alga): rbcL (Q32RQ1)

This is EC 4.1.1.39, ribulose-bisphosphate carboxylase.
Other names: carboxydismutase; diphosphoribulose carboxylase; D-ribulose-1,5-bisphosphate carboxylase; D-ribulose 1,5-diphosphate carboxylase; ribulose 1,5-bisphosphate carboxylase; ribulose 1,5-bisphosphate carboxylase/oxygenase; ribulose 1,5-diphosphate carboxylase; ribulose 1,5-diphosphate carboxylase/oxygenase; ribulose bisphosphate carboxylase/oxygenase; ribulose diphosphate carboxylase; ribulose diphosphate carboxylase/oxygenase; RuBisCO; RuBP carboxylase
Class: Lyases (EC 4.-.-.-) > Carbon-carbon lyases (EC 4.1.-.-) > Carboxy-lyases (EC 4.1.1.-)
Comments:
- Will utilize O2 instead of CO2, forming 3-phospho-D-glycerate and 2-phosphoglycolate. (part 2 of 2)
